Pathway figure: Nanoselenium transformation and inhibition of cadmium accumulation by regulating the lignin biosynthetic pathway and plant hormone signal transduction in pepper plants
Paper: Nanoselenium transformation and inhibition of cadmium accumulation by regulating the lignin biosynthetic pathway and plant hormone signal transduction in pepper plants. Dong Li, et al. J Nanobiotechnology. 2021;19:316. PMC8507250, F8
Automatic matches of the figure's words to Homo sapiens gene names (unchecked): CD2, CAD, COMT

Caption: The proposed protective mechanism of nano-Se enhancing the resistance of pepper plants under Cd stress
